Relations of Homo sapiens PWWP2B in Comparative Toxicogenomics Database, through Pathway Commons
This database curates links between chemicals and genes. Its gene-to-gene pairs are inferred by rule, often only because both genes are linked to the same chemical, so the cited papers may not show a direct effect.

PWWP2B has its expression controlled by NOG [PMID 27188386]; TGFB1 [PMID 30165855].
PWWP2B is affected by 17beta-estradiol [PMID 30165855]; 2-methylcholine [PMID 21179406]; Aflatoxin B2 alpha [PMID 30157460]; FR900359 [PMID 37730182]; Nor-9-carboxy-delta9-THC [PMID 30521419]; O-methyleugenol [PMID 32234424]; all-trans-retinoic acid [PMID 23724009]; aristolochic acid A [PMID 33212167]; benzo[a]pyrene [PMID 27901495]; bis(2-ethylhexyl) phthalate [PMID 31163220]; caffeine [PMID 35688186]; cisplatin [PMID 22023808, 27392435]; cobalt dichloride [PMID 19320972]; dorsomorphin [PMID 27188386]; doxorubicin [PMID 29803840]; ethylparaben [PMID 37690743]; mercury dibromide [PMID 26272509, 27188386]; methylmercury chloride [PMID 28001369]; p-chloromercuribenzoic acid [PMID 26272509, 27188386]; panobinostat [PMID 27188386]; phenylmercury acetate [PMID 26272509, 27188386]; trichostatin A [PMID 24935251, 26272509, 27188386]; urethane [PMID 28818685]; valproic acid [PMID 23179753, 24383497, 24935251, 26272509, 27188386, 29154799].